Relations of Homo sapiens HERC5 in Comparative Toxicogenomics Database, through Pathway Commons
Pathway Commons computed the links between genes from records about chemicals. Many just mean that two genes share a chemical or a treatment in the cited papers.

HERC5 has its expression controlled by NOG [PMID 27188386].
HERC5 has its state changed by AQP7 [PMID 11972053, 32406909]; AQP9 [PMID 11972053, 19341753, 32406909]; AS3MT [PMID 28537708, 32406909]; CTSL [PMID 23968587, 32406909]; GSTO1 [PMID 16930657, 32406909]; PNP [PMID 12928150, 19248796, 32406909]; SLCO1B1 [PMID 16479312, 32406909].
HERC5 is affected by 17beta-estradiol [PMID 19619570, 21185374]; 17beta-hydroxy-5alpha-androstan-3-one [PMID 29581250]; 2,2',4,4'-Tetrabromodiphenyl ether [PMID 23146750]; 2,3,7,8-tetrachlorodibenzodioxine [PMID 19619570, 19770486]; 2-methylcholine [PMID 21179406]; 5-aza-2'-deoxycytidine [PMID 23300844]; 6alpha-methylprednisolone [PMID 19192274]; C60 fullerene [PMID 20045429]; CGP 52608 [PMID 28238834]; N(alpha)-methyl-L-tryptophan [PMID 31054353]; S-(1,2-dichlorovinyl)-L-cysteine [PMID 35811015]; Tungsten carbide [PMID 20105288]; aflatoxin B1 [PMID 22100608, 27153756]; all-trans-retinoic acid [PMID 33167477]; antimycin A [PMID 33512557]; aristolochic acid A [PMID 33212167]; arsenite(3-) [PMID 32406909]; atrazine [PMID 22378314]; azathioprine [PMID 19192274]; benzene [PMID 20359517]; benzo[a]pyrene [PMID 27901495]; bicalutamide [PMID 15638997]; bis(2-chloroethyl) sulfide [PMID 25102026]; butanal [PMID 26079696]; carbamazepine [PMID 25979313].
HERC5 is affected by cisplatin [PMID 21858171, 23300844, 27392435, 27594783]; cobalt atom [PMID 20105288]; cobalt dichloride [PMID 20105288]; cyclosporin A [PMID 20106945, 22147139, 27989131]; deguelin [PMID 33512557]; dichloromethane [PMID 20359517]; diclofenac [PMID 19192274]; dorsomorphin [PMID 27188386]; doxorubicin [PMID 30031762]; entinostat [PMID 26272509, 27188386]; ethylbenzene [PMID 20359517]; hydroquinone [PMID 31256213]; lipopolysaccharide [PMID 28070326, 35811015]; mercury dibromide [PMID 26272509, 27188386]; methylmercury chloride [PMID 26272509, 28001369]; nickel atom [PMID 24768652]; nickel sulfate [PMID 22714537]; o-xylene [PMID 20359517]; p-chloromercuribenzoic acid [PMID 26272509, 27188386]; panobinostat [PMID 26272509, 27188386]; paracetamol [PMID 29067470]; pentanal [PMID 26079696]; picoxystrobin [PMID 33512557]; piroxicam [PMID 21858171]; potassium chromate [PMID 22714537].
HERC5 is affected by prednisolone [PMID 19192274]; progesterone [PMID 20864642]; ribonucleotide; silicon dioxide [PMID 23806026, 25351596]; silver molecular entity [PMID 29703973]; sodium arsenite [PMID 34032870]; sodium aurothiomalate [PMID 19192274]; sulforaphane [PMID 31838189]; sunitinib [PMID 31533062]; toluene [PMID 20359517]; trichloroethene [PMID 20359517]; trichostatin A [PMID 24935251, 26272509, 27188386, 28542535]; triclosan [PMID 30510588]; valproic acid [PMID 23179753, 24383497, 24935251, 25979313, 26272509, 27188386 and 2 more]; vorinostat [PMID 27188386].
HERC5 is in a complex with G3BP1; RORA.